A KEGG ortholog group

[Diseases]
  Cataract (H01202)
  Nance-Horan syndrome (H01292)

[Functional classification]
  KEGG Orthology (KO) > Brite Hierarchies > Protein families: signaling and cellular processes > Cytoskeleton proteins
  Cytoskeleton proteins > Eukaryotic cytoskeleton proteins > Actin filaments / Microfilaments > Actin-binding proteins > Others

Name of this ortholog: Nance-Horan syndrome protein and NHS-like proteins
KEGG ortholog K24144
Symbol: NHS

[Genes in model organisms]
  Homo sapiens (human): NHSL2, NHS, NHSL1
  Mus musculus (house mouse): Nhsl2, Nhs, Nhsl1
  Rattus norvegicus (rat): Nhsl1, Nhsl2, Nhs
  Danio rerio (zebrafish): nhsa, si:ch73-362m14.2, nhsl1b, nhsb, nhsl1a, nhsl2

[References]
  Sharma S et al. Nance-Horan syndrome protein, NHS, associates with epithelial cell junctions. Hum Mol Genet 15:1972-83 (2006) doi:10.1093/hmg/ddl120
  Brooks SP et al. Identification of the gene for Nance-Horan syndrome (NHS). J Med Genet 41:768-71 (2004) doi:10.1136/jmg.2004.022517
